A KEGG ortholog group

Functional classification:
- KEGG Orthology (KO) > Not Included in Pathway or Brite > Unclassified: genetic information processing > Transcription

The ortholog described above: cold shock protein
KEGG ortholog K03704
Symbol: cspA

Genes in model organisms:
- Escherichia coli K-12 MG1655: cspE, cspD, cspH, cspG, cspI, cspB, cspF, cspC, cspA
- Bacillus subtilis subsp. subtilis 168: cspC, cspB, cspD
- Mycobacterium tuberculosis H37Rv: cspB, cspA
- Pseudomonas aeruginosa PAO1: PA0456, PA0961, PA1159, cspD, capB

Cross-references:
- COG: COG1278

References:
- La Teana A et al. Identification of a cold shock transcriptional enhancer of the Escherichia coli gene encoding nucleoid protein H-NS. Proc Natl Acad Sci U S A 88:10907-11 (1991) PMID:1961761
